Reaction: UDP-N-acetyl-alpha-D-galactosaminouronate + 2 NADH = UDP-N-acetyl-alpha-D-galactosamine + 2 NAD(+) + H2O
Not balanced or not checked.

The same reaction in each source database:
- BiGG: 3 H+ + 2 Nicotinamide adenine dinucleotide - reduced + UDP-N-acetyl-alpha-D-galactosaminouronate = H2O H2O + 2 Nicotinamide adenine dinucleotide + UDP-N-acetyl-D-galactosamine

Names: UDP-N-acetyl-alpha-D-glucosaminouronate C4-epimerase

Source identifiers: BiGG UDPGALNAC6DH
MetaNetX MNXR163199
